# Sepiapterin reductase (gene SPR, UniProt P35270, HMDBP00436, locus 2p14-p12); also called SPR

Organism: Homo sapiens
Type: enzyme
EC: 1.1.1.153
Location: Cytoplasm
General function: Involved in oxidoreductase activity
Specific function: Catalyzes the final one or two reductions in tetra-hydrobiopterin biosynthesis to form 5,6,7,8-tetrahydrobiopterin.
Domains: adh_short (PF00106)

## Reactions
reaction R01813 (experimental data)
reaction R04285 (experimental data)

## Pathways
Dopa-responsive dystonia (SMP00486); Folate biosynthesis (map00790); Hyperphenylalaniemia due to guanosine triphosphate cyclohydrolase deficiency (SMP00487); Hyperphenylalaninemia due to 6-pyruvoyltetrahydropterin synthase deficiency (ptps) (SMP00488); Hyperphenylalaninemia due to dhpr-deficiency (SMP00489); Pterine Biosynthesis (SMP00005); Segawa syndrome (SMP00490); Sepiapterin reductase deficiency (SMP00491)

## Associated metabolites
Dyspropterin; 6-Lactoyltetrahydropterin; Tetrahydrobiopterin (PMID 9165069); NADP; NADPH; Dihydrobiopterin (PMID 3888618); Sepiapterin; 1-hydroxy-2-Oxopropyl tetrahydropterin; Hydrogen Ion

## Gene Ontology
Biological process: small molecule metabolic process; nitric oxide biosynthetic process; tetrahydrobiopterin biosynthetic process; regulation of nitric-oxide synthase activity
Cellular component: cytosol; nucleus
Function: binding; catalytic activity; oxidoreductase activity; oxidoreductase activity, acting on ch-oh group of donors; oxidoreductase activity, acting on the ch-oh group of donors, nad or nadp as acceptor; sepiapterin reductase activity
Molecular function: NADP binding; aldo-keto reductase (NADP) activity; sepiapterin reductase activity
Process: metabolic process; biosynthetic process; cellular biosynthetic process; heterocycle biosynthetic process; oxidation reduction; pteridine and derivative biosynthetic process; tetrahydrobiopterin biosynthetic process

## References
PMID 14702039, PMID 15815621, PMID 15489334, PMID 1883349, PMID 8440319, PMID 9792819, PMID 11825621, PMID 11443547, PMID 16650784, PMID 17159114